Predictive Modeling of Signaling Crosstalk during C. elegans Vulval Development
Predictive Modeling of Signaling Crosstalk during C. elegans Vulval Development. Jasmin Fisher, et al. PLoS Comput Biol. 2007 May;3(5):e92. PMC1868774, F4

Each rectangle represents a possible value, and arrows represent possible value changes (according to conditions on values of other components). The “main” component follows the progress of the cell toward fate assumption. The cell starts as undifferentiated (af); according to the activities in the EGFR and LIN-12 / Notch pathways, it decides whether to adopt a vulval (1or2) or a nonvulval (2or3) cell fate. Finally, the cell assumes one of the three cell fates. The smaller rectangles correspond to time delays until these decisions are made. Other components represent the activity level of the biological components they are associated with (lin-12, EGFR pathway, lst genes, LS, lin-15). Our tool also enables visualization of executions of this model by highlighting the current value of each component. Changes in highlighted values allow us to follow the execution visually.

Automatic matches of the figure's words to Caenorhabditis elegans gene names (unchecked): lin-12, let-23, sem-5, let-60, mpk-1
